# Linoleic acid
Organism: Homo sapiens

Receptors in cell-cell communication lists:
FFAR4 (Free fatty acid receptor 4): listed by MEBOCOST, MetaLinksDB; metabolite receptor; metabolite activation
HNF4A (Hepatocyte nuclear factor 4-alpha): listed by MEBOCOST, MetaLinksDB; metabolite nuclear receptor; metabolite activation
PPARG (Peroxisome proliferator-activated receptor gamma): listed by MEBOCOST, MetaLinksDB; metabolite nuclear receptor; metabolite activation
ABCA1 (Phospholipid-transporting ATPase ABCA1): listed by MetaLinksDB; metabolite activation; score 920
ABCB4 (Phosphatidylcholine translocator ABCB4): listed by MetaLinksDB; metabolite activation; score 900
FFAR1 (Free fatty acid receptor 1): listed by MetaLinksDB; metabolite activation; metabolite binding; score 900
KCNB1 (Potassium voltage-gated channel subfamily B member 1): listed by MetaLinksDB; metabolite inhibition; metabolite activation
KCNK10 (Potassium channel subfamily K member 10): listed by MetaLinksDB; metabolite activation
RXRA (Retinoic acid receptor RXR-alpha): listed by MetaLinksDB; metabolite binding; score 909
SLC27A1 (Long-chain fatty acid transport protein 1): listed by MetaLinksDB; metabolite activation; score 932
SLC27A5 (Long-chain fatty acid transport protein 5): listed by MEBOCOST; metabolite transporter
TNFRSF21 (Tumor necrosis factor receptor superfamily member 21): listed by MetaLinksDB; metabolite activation; score 900
TRPM8 (Transient receptor potential cation channel subfamily M member 8): listed by MetaLinksDB; metabolite inhibition
TRPV4 (Transient receptor potential cation channel subfamily V member 4): listed by MEBOCOST; metabolite receptor; PMID 25061872